EC 1.14.19.35: sn-2 acyl-lipid omega-3 desaturase (ferredoxin)

Class: Oxidoreductases (EC 1.-.-.-) > Acting on paired donors, with incorporation or reduction of molecular oxygen. The oxygen incorporated need not be derived from O2 (EC 1.14.-.-) > With oxidation of a pair of donors resulting in the reduction of molecular oxygen to two molecules of water (EC 1.14.19.-)
Reaction catalysed:
- a (7Z,10Z)-hexadecadienoyl-containing glycerolipid + 2 reduced [2Fe-2S]-[ferredoxin] + O2 + 2 H(+) = a (7Z,10Z,13Z)-hexadecatrienoyl-containing glycerolipid + 2 oxidized [2Fe-2S]-[ferredoxin] + 2 H2O
- a (9Z,12Z)-octadecadienoyl-containing glycerolipid + 2 reduced [2Fe-2S]-[ferredoxin] + O2 + 2 H(+) = (9Z,12Z,15Z)-octadecatrienoyl-containing glycerolipid + 2 oxidized [2Fe-2S]-[ferredoxin] + 2 H2O
Rhea reactions: a (9Z,12Z)-octadecadienoyl-containing glycerolipid + 2 reduced [2Fe-2S]-[ferredoxin] + O2 + 2 H(+) = (9Z,12Z,15Z)-octadecatrienoyl-containing glycerolipid + 2 oxidized [2Fe-2S]-[ferredoxin] + 2 H2O (RHEA:46408); a (7Z,10Z)-hexadecadienoyl-containing glycerolipid + 2 reduced [2Fe-2S]-[ferredoxin] + O2 + 2 H(+) = a (7Z,10Z,13Z)-hexadecatrienoyl-containing glycerolipid + 2 oxidized [2Fe-2S]-[ferredoxin] + 2 H2O (RHEA:46412)
Comments:
- This plastidial enzyme desaturates 16:2 fatty acids attached to the sn-2 position of glycerolipids to 16:3 fatty acids, and converts18:2 to 18:3 in both the sn-1 and sn-2 positions.
- It acts on all 16:2- or 18:2-containing chloroplast membrane lipids, including phosphatidylglycerol, monogalactosyldiacylglycerol, digalactosyldiaclyglycerol, and sulfoquinovosyldiacylglycerol.
- The enzyme introduces a cis double bond at a location 3 carbons away from the methyl end of the fatty acid.
- The distance from the carboxylic acid end of the molecule does not affect the location of the new double bond. cf. EC 1.14.19.25 and EC 1.14.19.36.
Pathways recorded on its proteins:
- Lipid metabolism; polyunsaturated fatty acid biosynthesis (3)

Swiss-Prot proteins (3 in 2 organisms):
- Arabidopsis thaliana (Mouse-ear cress): FAD7 (P46310), FAD8 (P48622)
- Helianthus annuus (Common sunflower): FAD7 (Q56VS4)
